Reactions and enzymes of one metabolic pathway
- no enzyme assigned: holo [BryA polyketide synthase] + 3-phospho-D-glycerate + NADPH + H+ = D-lactyl-[BryA polyketide synthase] + phosphate + H2O + NADP+
   note: natural substrates, generic, polymer, protein
   ids: MetaCyc RXN-20460
-  (EC 2.1.1): S-adenosyl-L-methionine + 3-acetyl-(5R,7R,8R)-5,7,8-trihydroxynon-2-enoyl-[BryA polyketide synthase] = S-adenosyl-L-homocysteine + 3-methylacetyl-(5R,7R,8R)-5,7,8-trihydroxynon-2-enoyl-[BryA polyketide synthase]
   note: natural substrates, generic, polymer, protein
   ids: MetaCyc RXN-20466
-  (EC 2.3.1): malonyl-[BryP acyl-carrier protein] + (3E,5S,7R,8R)-5,7,8-trihydroxy-3-(2-methoxy-2-oxoethylidene)nonanoyl-[BryA polyketide synthase] + holo [BryB polyketide synthase] + S-adenosyl-L-methionine + NADPH + H+ = (5S,6E,11E,13S,15R,16R)-5,13,15,16-tetrahydroxy-11-(2-methoxy-2-oxoethylidene)-8,8-dimethyl-3,9-dioxoheptadec-6-enoyl-[BryB polyketide synthase] + holo [BryP acyl-carrier protein] + holo [BryA polyketide synthase] + S-adenosyl-L-homocysteine + CO2 + NADP+ + H2O
   note: natural substrates, generic, polymer, protein
   ids: MetaCyc RXN-20468
-  (EC 2.1.1): S-adenosyl-L-methionine + (6E,11E,13S,15R,16R)-3-acetyl-5,13,15,16-tetrahydroxy-11-(2-methoxy-2-oxoethylidene)-8,8-dimethyl-9-oxoheptadec-2,6-dienoyl-[BryB polyketide synthase] = S-adenosyl-L-homocysteine + (6E,11E,13S,15R,16R)-3-methylacetyl-5,13,15,16-tetrahydroxy-11-(2-methoxy-2-oxoethylidene)-8,8-dimethyl-9-oxoheptadec-2,6-dienoyl-[BryB polyketide synthase]
   note: natural substrates, generic, polymer, protein
   ids: MetaCyc RXN-20471
-  (EC 2.3.1): malonyl-[BryP acyl-carrier protein] + (2E,5Z,7S,8E,13E,15S,17R,18R)-7,15,17,18-tetrahydroxy-5,13-bis(2-methoxy-2-oxoethylidene)-10,10-dimethyl-11-oxononadeca-2,8-dienoyl-[BryC PKS] + S-adenosyl-L-methionine = 4-[(4Z)-4-(2-methoxy-2-oxoethylidene)-6-[(1E,6E)-8-methoxy-3,3-dimethyl-4,8-dioxo-6-[(2S,4R,5R)-2,4,5-trihydroxyhexyl]octa-1,6-dien-1-yl]oxan-2-yl]-2,2-dimethyl-3-oxobutanoyl-[BryC PKS] + CO2 + holo [BryP acyl-carrier protein] + S-adenosyl-L-homocysteine + H+
   note: natural substrates, generic, protein
   ids: MetaCyc RXN-20474
- [acyl-carrier-protein] S-malonyltransferase (EC 2.3.1.39) [Homo sapiens MCAT, FASN; Mus musculus Mcat, Fasn; Saccharomyces cerevisiae S288C MCT1, FAS1; Escherichia coli K-12 fabD; Bacillus subtilis subsp. subtilis str. 168 fabD, pksC, pksE]: malonyl-CoA + holo [BryU acyl-carrier protein] = coenzyme A + malonyl-[BryU acyl-carrier protein]
   note: natural substrates, generic, protein
   ids: MetaCyc RXN-20481
- [acyl-carrier-protein] S-malonyltransferase (EC 2.3.1.39) [Homo sapiens MCAT, FASN; Mus musculus Mcat, Fasn; Saccharomyces cerevisiae S288C MCT1, FAS1; Escherichia coli K-12 fabD; Bacillus subtilis subsp. subtilis str. 168 fabD, pksC, pksE]: malonyl-CoA + holo [BryP acyl-carrier protein] = coenzyme A + malonyl-[BryP acyl-carrier protein]
   note: natural substrates, generic, protein
   ids: MetaCyc RXN-20482
-  (EC 2.3.1): malonyl-[BryP acyl-carrier protein] + D-lactyl-[BryA polyketide synthase] + NADPH + H+ = (5R,7R,8R)-5,7,8-trihydroxy-3-oxononanoyl-[BryA polyketide synthase] + CO2 + holo [BryP acyl-carrier protein] + NADP+
   note: natural substrates, generic, polymer, protein
   ids: MetaCyc RXN-20463
-  (EC 5.3.3): 3-methylacetyl-(5R,7R,8R)-5,7,8-trihydroxynon-2-enoyl-[BryA polyketide synthase] = (3E,5S,7R,8R)-5,7,8-trihydroxy-3-(2-methoxy-2-oxoethylidene)nonanoyl-[BryA polyketide synthase]
   note: natural substrates, generic, polymer, protein
   ids: MetaCyc RXN-20467
-  (EC 2.3.3.M3): acetyl-[BryU acyl-carrier protein] + (5S,6E,11E,13S,15R,16R)-5,13,15,16-tetrahydroxy-11-(2-methoxy-2-oxoethylidene)-8,8-dimethyl-3,9-dioxoheptadec-6-enoyl-[BryB polyketide synthase] + H2O = (6E,11E,13S,15R,16R)-3-acetyl-3,5,13,15,16-pentahydroxy-11-(2-methoxy-2-oxoethylidene)-8,8-dimethyl-9-oxoheptadec-6-enoyl-[BryB polyketide synthase] + holo [BryU acyl-carrier protein] + H+
   note: natural substrates, generic, polymer, protein
   ids: MetaCyc RXN-20469
-  (EC 5.3.3): (6E,11E,13S,15R,16R)-3-methylacetyl-5,13,15,16-tetrahydroxy-11-(2-methoxy-2-oxoethylidene)-8,8-dimethyl-9-oxoheptadec-2,6-dienoyl-[BryB polyketide synthase] = (3E,6E,11E,13S,15R,16R)-5,13,15,16-tetrahydroxy-3,11-di(2-methoxy-2-oxoethylidene)-8,8-dimethyl-9-oxoheptadec-2,6-dienoyl-[BryB polyketide synthase]
   note: natural substrates, generic, polymer, protein
   ids: MetaCyc RXN-20472
-  (EC 2.3.1): malonyl-[BryP acyl-carrier protein] + 4-[(4Z)-4-(2-methoxy-2-oxoethylidene)-6-[(1E,6E)-8-methoxy-3,3-dimethyl-4,8-dioxo-6-[(2S,4R,5R)-2,4,5-trihydroxyhexyl]octa-1,6-dien-1-yl]oxan-2-yl]-2,2-dimethyl-3-oxobutanoyl-[BryC PKS] + NADPH + H+ = 5-hydroxy-8-[(4Z)-4-(2-methoxy-2-oxoethylidene)-6-[(1E,6E)-8-methoxy-3,3-dimethyl-4,8-dioxo-6-[(2S,4R,5R)-2,4,5-trihydroxyhexyl]octa-1,6-dien-1-yl]oxan-2-yl]-6,6-dimethyl-3,7-dioxooctanoyl-[BryC PKS] + CO2 + holo [BryP acyl-carrier protein] + NADP+
   note: natural substrates, generic, protein
   ids: MetaCyc RXN-20475
-  (EC 4.1.1.M15): malonyl-[BryU acyl-carrier protein] + H+ = acetyl-[BryU acyl-carrier protein] + CO2
   note: natural substrates, generic, protein
   ids: MetaCyc RXN-20480
-  (EC 2.3.1): malonyl-[BryP acyl-carrier protein] + (3E,6E,11E,13S,15R,16R)-5,13,15,16-tetrahydroxy-3,11-di(2-methoxy-2-oxoethylidene)-8,8-dimethyl-9-oxoheptadec-2,6-dienoyl-[BryB polyketide synthase] + holo [BryC polyketide synthase] + NADPH + H+ = (2E,5Z,7S,8E,13E,15S,17R,18R)-7,15,17,18-tetrahydroxy-5,13-bis(2-methoxy-2-oxoethylidene)-10,10-dimethyl-11-oxononadeca-2,8-dienoyl-[BryC PKS] + holo [BryP acyl-carrier protein] + CO2 + holo [BryB polyketide synthase] + H2O + NADP+
   note: natural substrates, generic, polymer, protein
   ids: MetaCyc RXN-20473
-  (EC 2.3.1): malonyl-[BryP acyl-carrier protein] + 5-hydroxy-8-[(4Z)-4-(2-methoxy-2-oxoethylidene)-6-[(1E,6E)-8-methoxy-3,3-dimethyl-4,8-dioxo-6-[(2S,4R,5R)-2,4,5-trihydroxyhexyl]octa-1,6-dien-1-yl]oxan-2-yl]-6,6-dimethyl-3,7-dioxooctanoyl-[BryC PKS] + holo [BryD polyketide synthase] + NADPH + H+ = 3,5,7-trihydroxy-10-[(4Z)-4-(2-methoxy-2-oxoethylidene)-6-[(1E,6E)-8-methoxy-3,3-dimethyl-4,8-dioxo-6-[(2S,4R,5R)-2,4,5-trihydroxyhexyl]octa-1,6-dien-1-yl]oxan-2-yl]-8,8-dimethyl-9-oxodecanoyl-[BryD PKS] + holo [BryP acyl-carrier protein] + holo [BryC polyketide synthase] + CO2 + NADP+
   note: natural substrates, generic, polymer, protein
   ids: MetaCyc RXN-20476
-  (EC 2.3.3.M3): acetyl-[BryU acyl-carrier protein] + (5R,7R,8R)-5,7,8-trihydroxy-3-oxononanoyl-[BryA polyketide synthase] + H2O = 3-acetyl-(3,5R,7R,8R)-3,5,7,8-tetrahydroxynonanoyl-[BryA polyketide synthase] + holo [BryU acyl-carrier protein] + H+
   note: natural substrates, generic, polymer, protein
   ids: MetaCyc RXN-20464
-  (EC 4.2.1.M29): (6E,11E,13S,15R,16R)-3-acetyl-3,5,13,15,16-pentahydroxy-11-(2-methoxy-2-oxoethylidene)-8,8-dimethyl-9-oxoheptadec-6-enoyl-[BryB polyketide synthase] = (6E,11E,13S,15R,16R)-3-acetyl-5,13,15,16-tetrahydroxy-11-(2-methoxy-2-oxoethylidene)-8,8-dimethyl-9-oxoheptadec-2,6-dienoyl-[BryB polyketide synthase] + H2O
   note: natural substrates, generic, polymer, protein
   ids: MetaCyc RXN-20470
- no enzyme assigned: 3,5,7-trihydroxy-10-[(4Z)-4-(2-methoxy-2-oxoethylidene)-6-[(1E,6E)-8-methoxy-3,3-dimethyl-4,8-dioxo-6-[(2S,4R,5R)-2,4,5-trihydroxyhexyl]octa-1,6-dien-1-yl]oxan-2-yl]-8,8-dimethyl-9-oxodecanoyl-[BryD PKS] = bryostatin 0 + holo [BryD polyketide synthase]
   note: natural substrates, generic, polymer, protein
   ids: MetaCyc RXN-20477
-  (EC 4.2.1.M29): 3-acetyl-(3,5R,7R,8R)-3,5,7,8-tetrahydroxynonanoyl-[BryA polyketide synthase] = 3-acetyl-(5R,7R,8R)-5,7,8-trihydroxynon-2-enoyl-[BryA polyketide synthase] + H2O
   note: natural substrates, generic, polymer, protein
   ids: MetaCyc RXN-20465
Gene names in square brackets are Swiss-Prot proteins with that EC number.

Pathway: bryostatin biosynthesis (MetaCyc pathway; reactions matched in BKMS-react)